# EDC4
Organism: Homo sapiens
Identifier: Q6P2E9
Protein name: Enhancer of mRNA-decapping protein 4

Regulation collected from pathway and interaction resources:
- ATM (Serine-protein kinase ATM) acts on EDC4 [SPIKE; PMID 17525332]
- IKBKB (Inhibitor of nuclear factor kappa-B kinase subunit beta) acts on EDC4 [PhosphoSite; PMID 30467221]
- Phosphorylation at Ser107 by IKBKB [PhosphoSite]
- Phosphorylation at Ser405 by IKBKB [PhosphoSite]
- Phosphorylation at Ser583 by IKBKB [PhosphoSite]
- Phosphorylation at Ser855 by IKBKB [PhosphoSite]
- Binding partners, no direction known: DCP1A [HINT, IntAct, SPIKE; PMID 16364915, 19966221, 24510189, 26496610, 35271311, 17145710]; DCP1B [HINT, Lit-BM-17; PMID 21672539, 25036637]; DCP2 [HINT, IntAct, Lit-BM-17, SPIKE; PMID 16364915, 21672539, 24510189, 33961781, 35271311, 15231747, 24778252, 26186194, 17145710]; EDC3 [HINT, SPIKE; PMID 16364915, 33961781, 35271311, 17145710]; XRN1 [HINT, IntAct; PMID 20584987, 24510189, 35271311]

Intercellular roles and location: intracellular
NetPath pathways: Thymic stromal lymphopoietin (TSLP)